Relations of Homo sapiens CYP3A43 in Recon X, through Pathway Commons
These relations were computed from reaction records, so a cited paper may support only one of the underlying steps.

CYP3A43 catalyses a step that follows the step catalysed by ACSL1 [PMID 9694844, 9784915]; ACSL3 [PMID 9694844, 9784915]; ACSL4 [PMID 9694844, 9784915]; ACSL5 [PMID 9694844, 9784915]; EPHX1; HSD17B2 [PMID 8099587, 9380738, 15579107]; HSD17B3 [PMID 12429500, 15548719, 15579107, 17071532, 17158782]; HSD17B7 [PMID 9380738, 12732193]; SLC27A2 [PMID 9694844, 9784915]; STS [PMID 2668275, 6957717, 10337002, 12038704].
CYP3A43 catalyses a step that precedes the step catalysed by ACSL1 [PMID 9694844, 9784915]; ACSL3 [PMID 9694844, 9784915]; ACSL4 [PMID 9694844, 9784915]; ACSL5 [PMID 9694844, 9784915]; EPHX1; SLC27A2 [PMID 9694844, 9784915].
CYP3A43 controls consumption of 17beta-estradiol [PMID 9380738]; arachidonate [PMID 8651708]; benzo[a]pyrene; dibenzo[a,l]pyrene; estrone [PMID 10337002, 12038704]; testosterone [PMID 9644715, 11160876, 15548719, 15579107].
CYP3A43 controls production of 11,12-EET [PMID 8651708]; 14,15-EET [PMID 8651708]; 16alpha-hydroxyestrone [PMID 10337002, 12038704]; 2-hydroxy-17beta-estradiol [PMID 9380738]; 5,6-EET [PMID 8651708]; 8,9-EET [PMID 8651708]; FAD [PMID 8651708].